RHEA:62624: glutaredoxin-dependent peroxiredoxin

Enzyme classification: EC 1.11.1.25, glutaredoxin-dependent peroxiredoxin
Equation: [glutaredoxin]-dithiol + a hydroperoxide = [glutaredoxin]-disulfide + an alcohol + H2O
Participants:
- [glutaredoxin]-dithiol: GENERIC:10729; reactive part L-cysteine residue (CHEBI:29950, position n); reactive part L-cysteine residue (CHEBI:29950, position n+3)
- a hydroperoxide [peroxol]: CHEBI:35924; formula HO2R, charge 0; SMILES *OO
- [glutaredoxin]-disulfide: GENERIC:10730; reactive part L-cystine residue (CHEBI:50058, position n/n+3)
- an alcohol [alcohol]: CHEBI:30879; formula HOR, charge 0; SMILES *O
- H2O [water]: CHEBI:15377; formula H2O, charge 0; SMILES O
Reaction SMILES (left to right): *N[C@@H](CS)C(*)=O.*N[C@@H](CS)C(*)=O.*OO>>*N[C@@H](CSSC[C@H](N*)C(*)=O)C(*)=O.*O.[H]O[H]
Status: approved, chemically balanced.
Gene Ontology function: GO:0051920 peroxiredoxin activity
Cross-references: MetaCyc RXN-20687
Specific form of: a hydroperoxide + [protein]-dithiol = [protein]-disulfide + an alcohol + H2O (RHEA:10008)

Enzymes curated in Swiss-Prot (12 proteins, 4 organisms):
- Arabidopsis thaliana (Mouse-ear cress): PRXIID, Peroxiredoxin-2D (O22711; by similarity); PRXIIA, Peroxiredoxin-2A (Q7G959; by similarity); PRXIIE, Peroxiredoxin-2E, chloroplastic (Q949U7; by similarity); PRXIIF, Peroxiredoxin-2F, mitochondrial (Q9M7T0; experimental; PMID:15632145); PRXIIC, Peroxiredoxin-2C (Q9SRZ4; experimental); PRXIIB, Peroxiredoxin-2B (Q9XEX2; by similarity)
- Populus trichocarpa (Western balsam poplar) (Populus balsamifera subsp. trichocarpa): Peroxiredoxin-2 (A9PCL4; experimental; PMID:11706208, PMID:15032877)
- Saccharomyces cerevisiae (strain ATCC 204508 / S288c) (Baker's yeast): PRX1, Peroxiredoxin PRX1, mitochondrial (P34227; experimental; PMID:20059400)
- Oryza sativa subsp. japonica (Rice): PRXIIE-1, Peroxiredoxin-2E-1, chloroplastic (Q69TY4; by similarity); PRXIIE-2, Peroxiredoxin-2E-2, chloroplastic (Q7F8S5; by similarity); PRXIIC, Peroxiredoxin-2C (Q9FR35; by similarity); PRXIIF, Peroxiredoxin-2F, mitochondrial (Q9SDD6; by similarity)

Literature: PMID:25398878, PMID:20059400, PMID:12517450, PMID:11832487, PMID:20929858, PMID:22866991
